stpA
Escherichia coli K-12 MG1655, RegulonDB 14.5

Location: 2798091-2798495, reverse strand
Promoter sequences: the transcription start is the capital letter

Genes in order:
1. stpA (b2669): DNA-binding transcriptional repressor StpA with RNA chaperone activity

Transcription units:
- stpA, from promoter stpAp1 (sigma70), start -41 from stpA, sequence gactgtaaatagattaaattttgtggaaatataataagtgatcgcttacactacgcgacgAaatactttttttgttttggc; activated by Lrp; repressed by H-NS, StpA. Strong evidence, PMID 8890170, 9006049, 18245262.
- stpA, from promoter stpAp2 (sigma70), start -61 from stpA, sequence gctgaaataatctcgcgcaggactgtaaatagattaaattttgtggaaatataataagtgAtcgcttacactacgcgacga. Strong evidence, PMID 8890170, 9006049.
- stpA, from promoter stpAp3, start -83 from stpA, sequence ctgagagtttcagaaaataacagctgaaataatctcgcgcaggactgtaaatagattaaaTtttgtggaaatataataagt. Strong evidence, PMID 8890170, 9006049.
